PIK3R3: innate immunity interactions
Curated in InnateDB. Organism: Homo sapiens.

AXL interacts with PIK3R3 (physical association). two hybrid, PMID 12470648
EGR1 interacts with PIK3R3 (physical association; PIK3R3 dna). chromatin immunoprecipitation array, monocyte, peripheral blood, PMID 19374776
PIK3CD physically interacts with PIK3R3 (physical interaction). gst pull down, PMID 9113989